Pathway figure: Hypothetical estrogen signaling pathways in human cerebral vascular endothelial cells
Paper: Estrogen Signaling through Estrogen Receptor Beta and G-Protein-Coupled Estrogen Receptor 1 in Human Cerebral Vascular Endothelial Cells: Implications for Cerebral Aneurysms. Jian Tu, et al. Biomed Res Int. 2013;2013:524324. PMC3844273, F6
Candidate Homo sapiens genes, from OCR of the figure and alias matching: HBEGF, EGFR, TF

Caption: Hypothetical estrogen signaling pathways in human cerebral vascular endothelial cells. 17β-Estradiol (E2) passes through plasma and nuclear membranes activate nuclear ERβ through 3 mechanisms. First mechanism: 17β-estradiol causes ERβ dimerization, binds the ERβ dimer to the promoter of the estrogen-responsive gene, phosphorylation (P) of ERβ, and transcriptionally regulates the estrogen-responsive gene. The active genes produce mRNA molecules, which guide the synthesis of specific proteins. These proteins can then influence the behaviour of HCVECs. Second mechanism: activated ERβ modulates the function of transcription factors (TF) through protein-protein interactions. Third mechanism: 17β-estradiol (E2) binds to ERβ at the plasma membrane (mER). This estrogen-ERβ complex binds to adaptor 1 (Adaptor) protein and the signaling molecule such as c-Src, which mediates rapid signaling via PI3K-Akt and MAPK pathway to activate the promoter region of estrogen-responsive genes. Alternatively, 17β-estradiol (E2) passes through plasma, binds to GPER1 (GPER), and activates c-Src. c-Src activates matrix metalloproteinase (MMP). MMP cleaves pro-heparin-binding-epidermal growth factor (pro-HB-EGF) that transactivates epidermal growth factor receptor (EGFR). EGFR activates phosphatidylinositol 3-kinase-protein kinase B (PI3K-Akt) and mitogen-activated protein kinase (MAPK) pathway. 17β-Estradiol (E2) GPER complex also activates cAMP production to restore EGF-activated MAPK to basal levels through protein kinase A (PKA) dependent inhibition of Raf-1 activity. Akt: protein kinase B; c-Src: protooncogene tyrosine-protein kinase Src; E2: 17β-estradiol; ER: estrogen receptor beta and/or G-protein-coupled estrogen receptor-1; EGFR: epidermal growth factor receptor; GPER: G-protein-coupled ER; MAPK: mitogen-activated protein kinase; mER: plasma membrane ER; MMP: matrix metalloproteinase; P: phosphorylation; PI3K: phosphatidylinositol 3-kinase; PKA: protein kinase A; pro-HB-EGF: pro-heparin-binding-epidermal growth factor; Raf-1: RAF protooncogene serine/threonine-protein kinase; TF: transcription factors. JT modified the image by permission from Macmillan Publishers Ltd. Nature Reviews Endocrinology []. Copyright 2011 to Jian Tu for reuse of the original image from Nature Publishing Group (the original image is available in colour at http://www.nature.com/nrendo/index.html).
